# N(6)-(1,2-dicarboxylatoethyl)-AMP(4-)
Type: small molecule
Organism: Homo sapiens
Identifier: CHEBI:57567

Targets:
- N(6)-(1,2-dicarboxylatoethyl)-AMP(4-) (small molecule) up-regulates the quantity of AMP (small molecule) as its precursor. PMID 22812634
- N(6)-(1,2-dicarboxylatoethyl)-AMP(4-) (small molecule) up-regulates the quantity of fumarate(2-) (small molecule) as its precursor. PMID 22812634